Pathway figure: Many proteins of the PKCG calcium signaling pathway are targets of mutations causing ataxia
Paper: Calcium Signaling, PKC Gamma, IP3R1 and CAR8 Link Spinocerebellar Ataxias and Purkinje Cell Dendritic Development. Etsuko Shimobayashi, et al. Curr Neuropharmacol. 2018 Feb;16(2):151-159. PMC5883377, F1B
Text mining of the figure suggests these Homo sapiens genes: ATP2B2, CACNA1A, ATXN3, LY6E, GNA15, PLCB3, TRPC3, GNA11, GNAQ, PLCB2, GNA14, ITPR1, PLCB1, PRKCG, PDK1, PLCB4, ATXN1

Caption: Many proteins of the PKCγ calcium signaling pathway are targets of mutations causing ataxia. Mutations causing cerebellar ataxia often have proteins of the PKCγ calcium signaling pathway as targets (shown in red). This highlights the importance of this pathway for the appropriate function of cerebellar Purkinje cells.
